ent-cassa-12,15-dien-2beta,3beta-ol + reduced [NADPH--hemoprotein reductase] + O2 = ent-3beta-hydroxycassa-12,15-dien-2-one + oxidized [NADPH--hemoprotein reductase] + 2 H2O + H(+)
Rhea reaction RHEA:55500

Left side:
- ent-cassa-12,15-dien-2beta,3beta-ol [ent-cassa-12,15-dien-2β,3β-diol]: CHEBI:138968; formula C20H32O2, charge 0; SMILES C=CC1=CC[C@@H]2[C@H](CC[C@@H]3C(C)(C)[C@H](O)[C@H](O)C[C@@]23C)[C@@H]1C
- reduced [NADPH--hemoprotein reductase]: GENERIC:11964; reactive part FMNH2 (CHEBI:57618)
- O2 [dioxygen]: CHEBI:15379; formula O2, charge 0; SMILES O=O
Right side:
- ent-3beta-hydroxycassa-12,15-dien-2-one [ent-3β-hydroxycassa-12,15-dien-2-one]: CHEBI:138970; formula C20H30O2, charge 0; SMILES C=CC1=CC[C@@H]2[C@H](CC[C@@H]3C(C)(C)[C@H](O)C(=O)C[C@@]23C)[C@@H]1C
- oxidized [NADPH--hemoprotein reductase]: GENERIC:11965; reactive part FMN (CHEBI:58210)
- H(+) [hydron]: CHEBI:15378; formula H, charge 1; SMILES [H+]
- 2 x H2O [water]: CHEBI:15377; formula H2O, charge 0; SMILES O
Reaction SMILES (left to right): [H][C@@]12CC=C(C=C)[C@@H](C)[C@@]1([H])CC[C@]1([H])C(C)(C)[C@H](O)[C@H](O)C[C@@]21C.CC1=C(C)C=C2C(=C1)NC1=C(NC(=O)NC1=O)N2C[C@H](O)[C@H](O)[C@H](O)COP(=O)([O-])[O-].O=O>>[H][C@@]12CC=C(C=C)[C@@H](C)[C@@]1([H])CC[C@]1([H])C(C)(C)[C@H](O)C(=O)C[C@@]21C.CC1=C(C)C=C2C(=C1)/N=C1/C(=O)[N-]C(=O)N=C1N2C[C@H](O)[C@H](O)[C@H](O)COP(=O)([O-])[O-].[H]O[H].[H]O[H].[H+]
Status: approved, chemically balanced.
Cross-references: MetaCyc RXN-18946; KEGG R11986
Comment: RHEA:55500 part of RHEA:55480

Literature: PMID:25758958, PMID:21985968
